Aspm (MGI:MGI:1334448)
GO-CAM causal activity model. Organism: Mus musculus.

Annotated activities:
- Aspm has calmodulin binding [PMID 23152892]
- Aspm acts causally upstream of or within meiotic spindle assembly (occurs in oocyte) [PMID 23152892]
- Aspm acts causally upstream of or within developmental growth (occurs in brain) [PMID 20823249]
- Aspm acts causally upstream of or within cerebral cortex development [PMID 24220505]
- Aspm acts causally upstream of or within brain development (results in development of brain) [PMID 20823249]
- Aspm acts causally upstream of or within negative regulation of asymmetric cell division [PMID 16798874]
- Aspm acts causally upstream of or within forebrain neuroblast division (occurs in telencephalon; input neurecto-epithelial cell) [PMID 16798874]
- Aspm acts causally upstream of or within neuronal stem cell population maintenance [PMID 19896444]
- Aspm acts causally upstream of or within spermatogenesis [PMID 20823249]
- Aspm acts causally upstream of or within negative regulation of neuron differentiation [PMID 16798874]
- Aspm acts causally upstream of or within male gonad development [PMID 24220505]
- Aspm acts causally upstream of or within positive regulation of canonical Wnt signaling pathway [PMID 21937711]
- Aspm acts causally upstream of or within oogenesis [PMID 20823249]
- Aspm acts causally upstream of or within maintenance of centrosome location (occurs in telencephalon; occurs in neurecto-epithelial cell) [PMID 16798874]
- Aspm acts causally upstream of or within positive regulation of neuroblast proliferation [PMID 21937711]
- Aspm acts causally upstream of or within neuron migration (occurs in cerebral cortex; results in movement of CNS neuron (sensu Vertebrata)) [PMID 21937711]
Other statements:
- Aspm (located in cytoplasm) [PMID 23152892]
- Aspm (located in meiotic spindle) [PMID 23152892]
- Aspm (located in microtubule (part of oocyte)) [PMID 23152892]
- Aspm (located in midbody (part of neurecto-epithelial cell; part of telencephalon)) [PMID 20823249]
- Aspm (located in mitotic spindle pole (part of neuroblast (sensu Vertebrata); part of cerebral cortex)) [PMID 22031545]
- Aspm (located in mitotic spindle pole) [PMID 23152892]
- Aspm (located in spindle pole (part of telencephalon; part of neurecto-epithelial cell)) [PMID 20823249]
- CNS neuron (sensu Vertebrata)
- neuroblast (sensu Vertebrata)
- spindle pole (part of telencephalon) [PMID 16798874]